G10534(n+1) + H2O <=> D-Galactose + G10534(n)
KEGG reaction R06202

Equation:
G10534(n+1) + H2O <=> D-Galactose + G10534(n)

Compounds:
H2O (C00001, H2O)
D-Galactose (C00124, C6H12O6)

Enzymes:
beta-galactosidase (EC 3.2.1.23)

Comment:
Same as: R01105
